Pathway figure: Transcriptional response to H2O2 or diamide (and Cd) and the stress induced nuclear localization of Oxs1
Paper: A Pap1–Oxs1 signaling pathway for disulfide stress in Schizosaccharomyces pombe. Yumei He, et al. Nucleic Acids Res. 2017 Jan 9;45(1):106-114. PMC5224502, F1
Text mining of the figure suggests these Homo sapiens genes: NAA30, IGF2R, NECTIN1, RP9, MAP2K4, MAP2K6, MAP2K7, MAP2K5, MAP2K3, CRISP2, ATF1

Caption: Model of transcriptional response to H2O2 or diamide (and Cd) and the stress induced nuclear localization of Oxs1. Low, medium and high concentrations of H2O2 induce pathways shown by green, blue and red arrows, respectively. Diamide or Cd induces the Pap1–Oxs1 pathway (brown arrows). Oxidized or reduced state indicated by superscript ox or red. Thiol, sulfenic, sulfinic and disulfide shown as SH, SOH, SOOH and S-S, respectively. Circled P: phosphorylated residue.
